RHEA:33659: N-tetracosanoylsphinganine + NADPH + O2 + H(+) = N-(2-hydroxytetracosanoyl)-sphinganine + NADP(+) + H2O

Left side:
- N-tetracosanoylsphinganine: CHEBI:52961; formula C42H85NO3, charge 0; SMILES CCCCCCCCCCCCCCCCCCCCCCCC(=O)N[C@@H](CO)[C@H](O)CCCCCCCCCCCCCCC
- NADPH [NADPH(4−)]: CHEBI:57783; formula C21H26N7O17P3, charge -4; SMILES NC(=O)C1=CN([C@@H]2O[C@H](COP(=O)([O-])OP(=O)([O-])OC[C@H]3O[C@@H](n4cnc5c(N)ncnc54)[C@H](OP(=O)([O-])[O-])[C@@H]3O)[C@@H](O)[C@H]2O)C=CC1
- O2 [dioxygen]: CHEBI:15379; formula O2, charge 0; SMILES O=O
- H(+) [hydron]: CHEBI:15378; formula H, charge 1; SMILES [H+]
Right side:
- N-(2-hydroxytetracosanoyl)-sphinganine [N-(2-hydroxytetracosanoyl)sphinganine]: CHEBI:52371; formula C42H85NO4, charge 0; SMILES CCCCCCCCCCCCCCCCCCCCCCC(O)C(=O)N[C@@H](CO)[C@H](O)CCCCCCCCCCCCCCC
- NADP(+) [NADP(3−)]: CHEBI:58349; formula C21H25N7O17P3, charge -3; SMILES NC(=O)c1ccc[n+]([C@@H]2O[C@H](COP(=O)([O-])OP(=O)([O-])OC[C@H]3O[C@@H](n4cnc5c(N)ncnc54)[C@H](OP(=O)([O-])[O-])[C@@H]3O)[C@@H](O)[C@H]2O)c1
- H2O [water]: CHEBI:15377; formula H2O, charge 0; SMILES O
Reaction SMILES (left to right): CCCCCCCCCCCCCCCCCCCCCCCC(=O)N[C@@H](CO)[C@H](O)CCCCCCCCCCCCCCC.NC(=O)C1=CN([C@@H]2O[C@H](COP(=O)([O-])OP(=O)([O-])OC[C@H]3O[C@@H](N4C=NC5=C4N=CN=C5N)[C@H](OP(=O)([O-])[O-])[C@@H]3O)[C@@H](O)[C@H]2O)C=CC1.O=O.[H+]>>CCCCCCCCCCCCCCCCCCCCCCC(O)C(=O)N[C@@H](CO)[C@H](O)CCCCCCCCCCCCCCC.NC(=O)C1=CC=C[N+]([C@@H]2O[C@H](COP(=O)([O-])OP(=O)([O-])OC[C@H]3O[C@@H](N4C=NC5=C4N=CN=C5N)[C@H](OP(=O)([O-])[O-])[C@@H]3O)[C@@H](O)[C@H]2O)=C1.[H]O[H]
Status: approved, chemically balanced.
Specific form of: an N-(1,2-saturated acyl)sphinganine + NADPH + O2 + H(+) = an N-(2-hydroxyacyl)-sphinganine + NADP(+) + H2O (RHEA:51660)
